Organism: Yersinia pseudotuberculosis serotype O:1b (strain IP 31758)

Sub-pathway: lipid IV(A) from (3R)-3-hydroxytetradecanoyl-[acyl-carrier-protein] and UDP-N-acetyl-alpha-D-glucosamine
Step 1 of 6: Acyl-[acyl-carrier-protein]--UDP-N-acetylglucosamine O-acyltransferase, gene lpxA (YpsIP31758_1025), UniProt A7FFI1, EC 2.3.1.129
  a (3R)-hydroxyacyl-[ACP] + UDP-N-acetyl-alpha-D-glucosamine = a UDP-3-O-[(3R)-3-hydroxyacyl]-N-acetyl-alpha-D-glucosamine + holo-[ACP] [RHEA:67812]
  Location: Cytoplasm
  Evidence for the pathway: by sequence model
Step 2 of 6: UDP-3-O-acyl-N-acetylglucosamine deacetylase, gene lpxC (YpsIP31758_3381), UniProt A7FM60, EC 3.5.1.108
  a UDP-3-O-[(3R)-3-hydroxyacyl]-N-acetyl-alpha-D-glucosamine + H2O = a UDP-3-O-[(3R)-3-hydroxyacyl]-alpha-D-glucosamine + acetate [RHEA:67816]
  Cofactors: Zn(2+)
  Evidence for the pathway: by sequence model
Step 4 of 6: UDP-2,3-diacylglucosamine hydrolase, gene lpxH (YpsIP31758_3016), UniProt A7FL48, EC 3.6.1.54
  UDP-2-N,3-O-bis[(3R)-3-hydroxytetradecanoyl]-alpha-D-glucosamine + H2O = 2-N,3-O-bis[(3R)-3-hydroxytetradecanoyl]-alpha-D-glucosaminyl 1-phosphate + UMP + 2 H(+) [RHEA:25213]
  Cofactors: Mn(2+)
  Location: Cell inner membrane; Peripheral membrane protein; Cytoplasmic side
  Evidence for the pathway: by sequence model
Step 6 of 6: Tetraacyldisaccharide 4'-kinase, gene lpxK (YpsIP31758_2576), UniProt A7FJW3, EC 2.7.1.130
  a lipid A disaccharide + ATP = a lipid IVA + ADP + H(+) [RHEA:67840]
  Function: Transfers the gamma-phosphate of ATP to the 4'-position of a tetraacyldisaccharide 1-phosphate intermediate (termed DS-1-P) to form tetraacyldisaccharide 1,4'-bis-phosphate (lipid IVA).
  Evidence for the pathway: by sequence model

Pathway: lipid IV(A) biosynthesis (glycolipid biosynthesis) in Yersinia pseudotuberculosis serotype O:1b (strain IP 31758).
